Network: NDMA to DNA adducts
KEGG network element N01383, Homo sapiens
Type: Env factor

Definition:
NMDA -- CYP2E1 -> C20301 -> C20302 == DNA

Steps:
(1) NMDA (N-Nitrosodimethylamine) is converted or moved to C20301 (alpha-Hydroxy-NDMA) by CYP2E1.
(2) C20301 leads to C20302 (Methyldiazonium ion).
(3) C20302 forms a complex with DNA.

Perturbants:
- C14704 (NMDA)  N-Nitrosodimethylamine

Metabolites:
- alpha-Hydroxy-NDMA (C20301)
- Methyldiazonium ion (C20302)
- DNA (C00039)

Genes:
- CYP2E1; cytochrome P450 family 2 subfamily E member 1 (GeneID 1571)

Network maps:
- DNA adduct formation (cancer) (nt06250)

Pathways:
- Chemical carcinogenesis - DNA adducts (hsa05204)

Diseases:
- Hepatocellular carcinoma (H00048)

References:
- Lee VM et al. An evaluation of the roles of metabolic denitrosation and alpha-hydroxylation in the hepatotoxicity of N-Nitrosodimethylamine. Chem Res Toxicol 9:1319-24 (1996) PMID:8951235
- Encell L et al. The relationship between N-nitrosodimethylamine metabolism and DNA methylation in isolated rat hepatocytes. Carcinogenesis 17:1127-34 (1996) PMID:8640923
- Kyrtopoulos SA. DNA adducts in humans after exposure to methylating agents. Mutat Res 405:135-43 (1998) PMID:9748543
- Sulc M et al. The binding affinity of carcinogenic N-nitrosodimethylamine and N-nitrosomethylaniline to cytochromes P450 2B4, 2E1 and 3A6 does not dictate the  rate of their enzymatic N-demethylation. Gen Physiol Biophys 29:175-85 (2010) doi:10.4149/gpb_2010_02_175
